# IGF2-IGFBP5-ALS complex

Organism: Homo sapiens
Source: CORUM
Cell line: serum
Purification: affinity chromatography technology; coimmunoprecipitation; molecular sieving
Reference: PMID 9497324

IGFBP-5 forms an ALS complex more potently with IGF-I than IGF-II, although IGFBP-5 has a higher affinity to IGF-II.

Subunits (3):
- IGF2 (insulin like growth factor 2): Insulin-like growth factor 2
- IGFALS (insulin like growth factor binding protein acid labile subunit): Insulin-like growth factor-binding protein complex acid labile subunit
- IGFBP5 (insulin like growth factor binding protein 5): Insulin-like growth factor-binding protein 5

Synonyms: ALS-IGF2-IGFBP5 complex; IGFALS-IGF2-IGFBP5 complex
Functions: insulin receptor signaling pathway
